Pathway: (S)-allantoin degradation
Organism: Brucella anthropi (strain ATCC 49188 / DSM 6882 / CCUG 24695 / JCM 21032 / LMG 3331 / NBRC 15819 / NCTC 12168 / Alc 37) (Ochrobactrum anthropi)

Class: Nitrogen metabolism

Member: Ureidoglycolate lyase, gene allA (Oant_0694), UniProt A6WWR5, EC 4.3.2.3
  (S)-ureidoglycolate = urea + glyoxylate [RHEA:11304]
  Cofactors: Ni(2+)
  Function: Catalyzes the catabolism of the allantoin degradation intermediate (S)-ureidoglycolate, generating urea and glyoxylate. Involved in the utilization of allantoin as nitrogen source.
  Evidence for the pathway: by sequence model
